Emodin (part 2 of 2)
Rattus norvegicus, Comparative Toxicogenomics Database, MeSH D004642

- Emodin inhibits the reaction [Oxaliplatin results in increased expression of TNF protein] (PMID 36184831)
- 2-tert-butylhydroquinone inhibits the reaction [Emodin results in increased expression of TP53 protein] (PMID 37393915)
- AKT activator SC79 inhibits the reaction [Emodin results in increased expression of TP53 protein] (PMID 37393915)
- Emodin results in increased expression of and results in increased activity of TXN protein (PMID 34971761)
- Emodin results in increased expression of and results in increased activity of TXNRD1 protein (PMID 34971761)
- UGT2B15 protein results in increased metabolism of Emodin (PMID 7574722)

Effects on cell and tissue processes:
- [2,3,5,4'-tetrahydroxystilbene-2-O-beta-D-glucopyranoside co-treated with Emodin] results in increased apoptotic process, in Hepatocytes (PMID 35753641)
- 2,3,5,4'-tetrahydroxystilbene-2-O-beta-D-glucopyranoside promotes the reaction [Emodin results in increased apoptotic process], in Hepatocytes, Cells, Cultured (PMID 35753641)
- Emodin inhibits the reaction [Hydrogen Peroxide results in increased apoptotic process], in PC12 Cells (PMID 34971761)
- Emodin inhibits the reaction [Oxidopamine results in increased apoptotic process], in PC12 Cells (PMID 34971761)
- Emodin results in increased apoptotic process, in Hepatocytes, Cells, Cultured (PMID 35753641)
- Emodin inhibits the reaction [Oxaliplatin results in increased behavioral response to pain], in Foot (PMID 36184831)
- Emodin results in decreased bile acid and bile salt transport, in Hepatocytes, Cells, Cultured (PMID 28161596)
- [Emodin results in decreased bile acid and bile salt transport] which results in decreased export of and results in decreased abundance of Glycochenodeoxycholic Acid, in Hepatocytes, Cells, Cultured (PMID 28161596)
- [Emodin results in decreased bile acid and bile salt transport] which results in decreased export of and results in decreased abundance of Glycochenodeoxycholic Acid, in Bile (PMID 28161596)
- [Emodin results in decreased bile acid and bile salt transport] which results in decreased export of and results in decreased uptake of and results in decreased abundance of Taurocholic Acid, in Hepatocytes, Cells, Cultured (PMID 28161596)
- [Emodin results in decreased bile acid and bile salt transport] which results in decreased export of and results in decreased uptake of and results in decreased abundance of Taurocholic Acid, in Bile (PMID 28161596)
- [Emodin results in decreased bile acid and bile salt transport] which results in increased abundance of 5(6)-carboxy-2',7'-dichlorofluorescein, in Hepatocytes, Cells, Cultured (PMID 28161596)
- [Emodin results in decreased bile acid and bile salt transport] which results in increased abundance of 5(6)-carboxy-2',7'-dichlorofluorescein, in Bile (PMID 28161596)
- [2,3,5,4'-tetrahydroxystilbene-2-O-beta-D-glucopyranoside co-treated with Emodin] affects bile acid metabolic process, in Liver (PMID 35753641)
- [[2,3,5,4'-tetrahydroxystilbene-2-O-beta-D-glucopyranoside co-treated with Emodin] affects bile acid metabolic process] which results in increased abundance of Bile Acids and Salts, in Liver (PMID 35753641)
- [[2,3,5,4'-tetrahydroxystilbene-2-O-beta-D-glucopyranoside co-treated with Emodin] affects bile acid metabolic process] which results in increased abundance of Chenodeoxycholic Acid, in Liver (PMID 35753641)
- [[2,3,5,4'-tetrahydroxystilbene-2-O-beta-D-glucopyranoside co-treated with Emodin] affects bile acid metabolic process] which results in increased abundance of Deoxycholic Acid, in Liver (PMID 35753641)
- [[2,3,5,4'-tetrahydroxystilbene-2-O-beta-D-glucopyranoside co-treated with Emodin] affects bile acid metabolic process] which results in increased abundance of Lithocholic Acid, in Liver (PMID 35753641)
- Emodin affects bile acid metabolic process, in Hepatocytes, Cells, Cultured (PMID 28161596)
- [Emodin affects bile acid metabolic process] which results in increased abundance of Bile Acids and Salts, in Hepatocytes, Cells, Cultured (PMID 28161596)
- 2,3,5,4'-tetrahydroxystilbene-2-O-beta-D-glucopyranoside affects the reaction [Emodin affects bile acid secretion], in Hepatocytes, Cells, Cultured (PMID 35753641)
- Emodin affects bile acid secretion, in Hepatocytes, Cells, Cultured (PMID 35753641)
- Emodin inhibits the reaction [AGT protein results in increased cell population proliferation], in Muscle, Smooth, Vascular, Cells, Cultured (PMID 17886230)
- 2-tert-butylhydroquinone inhibits the reaction [Emodin results in decreased cell redox homeostasis], in Kidney, Epithelial Cells, Cell Line (PMID 37393915)
- AKT activator SC79 inhibits the reaction [Emodin results in decreased cell redox homeostasis], in Kidney, Epithelial Cells, Cell Line (PMID 37393915)
- Emodin results in decreased cell redox homeostasis, in Kidney, Epithelial Cells, Cell Line (PMID 37393915)
- JAG1 protein inhibits the reaction [Emodin results in decreased cell redox homeostasis], in Kidney, Epithelial Cells, Cell Line (PMID 37393915)
- 1-aminobenzotriazole promotes the reaction [Emodin results in decreased cellular metabolic process], in Hepatocytes, Cells, Cultured (PMID 34492313)
- Emodin inhibits the reaction [Hydrogen Peroxide results in decreased cellular metabolic process], in PC12 Cells (PMID 34971761)
- Emodin inhibits the reaction [Oxidopamine results in decreased cellular metabolic process], in PC12 Cells (PMID 34971761)
- Emodin results in decreased cellular metabolic process, in Hepatocytes, Cells, Cultured (PMID 34492313, 35753641)
- PKM protein affects the reaction [Emodin inhibits the reaction [Hydrogen Peroxide results in decreased cellular metabolic process]], in PC12 Cells (PMID 34971761)
- PKM protein affects the reaction [Emodin inhibits the reaction [Oxidopamine results in decreased cellular metabolic process]], in PC12 Cells (PMID 34971761)
- Emodin inhibits the reaction [Oxaliplatin results in increased detection of mechanical stimulus involved in sensory perception of pain], in Foot (PMID 36184831)
- Emodin inhibits the reaction [[Hydrogen Peroxide affects glutathione metabolic process] which results in decreased abundance of Glutathione], in PC12 Cells (PMID 34971761)
- Emodin inhibits the reaction [[Oxidopamine affects glutathione metabolic process] which results in decreased abundance of Glutathione], in PC12 Cells (PMID 34971761)
- 2-tert-butylhydroquinone inhibits the reaction [Emodin results in increased iron import into cell], in Kidney, Epithelial Cells, Cell Line (PMID 37393915)
- AKT activator SC79 inhibits the reaction [Emodin results in increased iron import into cell], in Kidney, Epithelial Cells, Cell Line (PMID 37393915)
- Emodin results in increased iron import into cell, in Kidney, Epithelial Cells, Cell Line (PMID 37393915)
- JAG1 protein inhibits the reaction [Emodin results in increased iron import into cell], in Kidney, Epithelial Cells, Cell Line (PMID 37393915)
- Emodin inhibits the reaction [Hydrogen Peroxide results in increased lactate dehydrogenase activity], in PC12 Cells, Extracellular Fluid (PMID 34971761)
- Emodin inhibits the reaction [Oxidopamine results in increased lactate dehydrogenase activity], in PC12 Cells, Extracellular Fluid (PMID 34971761)
- [2,3,5,4'-tetrahydroxystilbene-2-O-beta-D-glucopyranoside co-treated with Emodin] results in increased leukocyte migration involved in inflammatory response, in Liver (PMID 35753641)
- Emodin inhibits the reaction [[Hydrogen Peroxide affects mitochondrial calcium ion homeostasis] which results in increased abundance of Calcium], in PC12 Cells, Mitochondria (PMID 34971761)
- Emodin inhibits the reaction [[Oxidopamine affects mitochondrial calcium ion homeostasis] which results in increased abundance of Calcium], in PC12 Cells, Mitochondria (PMID 34971761)
- Emodin inhibits the reaction [[Hydrogen Peroxide affects regulation of mitochondrial membrane potential] which results in increased mitochondrial depolarization], in PC12 Cells, Mitochondria (PMID 34971761)
- Emodin inhibits the reaction [Hydrogen Peroxide results in increased mitochondrial depolarization], in PC12 Cells, Mitochondria (PMID 34971761)
- Emodin inhibits the reaction [[Oxidopamine affects regulation of mitochondrial membrane potential] which results in increased mitochondrial depolarization], in PC12 Cells, Mitochondria (PMID 34971761)
- Emodin inhibits the reaction [Oxidopamine results in increased mitochondrial depolarization], in PC12 Cells, Mitochondria (PMID 34971761)
- Emodin inhibits the reaction [Hydrogen Peroxide results in increased mitochondrial fission], in PC12 Cells (PMID 34971761)
- Emodin inhibits the reaction [Oxidopamine results in increased mitochondrial fission], in PC12 Cells (PMID 34971761)
- 2-tert-butylhydroquinone inhibits the reaction [Emodin results in increased negative regulation of mitochondrial membrane potential], in Kidney, Epithelial Cells, Cell Line (PMID 37393915)
- AKT activator SC79 inhibits the reaction [Emodin results in increased negative regulation of mitochondrial membrane potential], in Kidney, Epithelial Cells, Cell Line (PMID 37393915)
- Emodin results in increased negative regulation of mitochondrial membrane potential, in Kidney, Epithelial Cells, Cell Line (PMID 37393915)
- JAG1 protein inhibits the reaction [Emodin results in increased negative regulation of mitochondrial membrane potential], in Kidney, Epithelial Cells, Cell Line (PMID 37393915)
- Emodin results in increased negative regulation of Notch signaling pathway, in Alveolar Epithelial Cells, Cell Line (PMID 27989784)
- Emodin results in increased positive regulation of apoptotic DNA fragmentation, in Neuroglia, Cell Line, Tumor (PMID 19549930)
- [Emodin co-treated with chrysophanic acid co-treated with physcione] results in increased positive regulation of cell death, in Hepatocytes, Cells, Cultured (PMID 28161596)
- Emodin inhibits the reaction [TGFB1 protein results in increased positive regulation of cell population proliferation], in Alveolar Epithelial Cells, Cell Line (PMID 27989784)
- Emodin results in decreased positive regulation of cell population proliferation, in Neuroglia, Cell Line, Tumor (PMID 19549930)
- 2-tert-butylhydroquinone inhibits the reaction [Emodin results in increased positive regulation of cellular response to oxidative stress], in Kidney, Epithelial Cells, Cell Line (PMID 37393915)
- AKT activator SC79 inhibits the reaction [Emodin results in increased positive regulation of cellular response to oxidative stress], in Kidney, Epithelial Cells, Cell Line (PMID 37393915)
- Emodin results in increased positive regulation of cellular response to oxidative stress, in Kidney, Epithelial Cells, Cell Line (PMID 37393915)
- JAG1 protein inhibits the reaction [Emodin results in increased positive regulation of cellular response to oxidative stress], in Kidney, Epithelial Cells, Cell Line (PMID 37393915)
- Emodin results in increased positive regulation of cytosolic calcium ion concentration, in Neuroglia, Cell Line, Tumor (PMID 19549930)
- Emodin inhibits the reaction [TGFB1 protein results in increased positive regulation of epithelial to mesenchymal transition], in Alveolar Epithelial Cells, Cell Line (PMID 27989784)
- NOTCH1 protein inhibits the reaction [Emodin inhibits the reaction [TGFB1 protein results in increased positive regulation of epithelial to mesenchymal transition]], in Alveolar Epithelial Cells, Cell Line (PMID 27989784)
- Emodin results in increased positive regulation of ferroptosis, in Kidney, Epithelial Cells, Cell Line (PMID 37393915)
- 2-tert-butylhydroquinone inhibits the reaction [Emodin results in increased positive regulation of lipid catabolic process], in Kidney, Epithelial Cells, Cell Line (PMID 37393915)
- AKT activator SC79 inhibits the reaction [Emodin results in increased positive regulation of lipid catabolic process], in Kidney, Epithelial Cells, Cell Line (PMID 37393915)
- Emodin results in increased positive regulation of lipid catabolic process, in Kidney, Epithelial Cells, Cell Line (PMID 37393915)
- JAG1 protein inhibits the reaction [Emodin results in increased positive regulation of lipid catabolic process], in Kidney, Epithelial Cells, Cell Line (PMID 37393915)
- Emodin results in increased positive regulation of necrotic cell death, in Neuroglia, Cell Line, Tumor (PMID 19549930)
- Emodin affects positive regulation of NF-kappaB transcription factor activity, in Neuroglia, Cell Line, Tumor (PMID 19549930)
- Emodin inhibits the reaction [TGFB1 protein results in increased positive regulation of Notch signaling pathway], in Alveolar Epithelial Cells, Cell Line (PMID 27989784)
- Emodin inhibits the reaction [TGFB1 protein results in increased positive regulation of protein import into nucleus], in Alveolar Epithelial Cells, Cell Line (PMID 27989784)
- Emodin inhibits the reaction [[TGFB1 protein results in increased positive regulation of protein import into nucleus] which affects the localization of NOTCH1 protein], in Alveolar Epithelial Cells, Cell Line (PMID 27989784)
- 2-tert-butylhydroquinone inhibits the reaction [Emodin results in increased positive regulation of reactive oxygen species biosynthetic process], in Kidney, Epithelial Cells, Cell Line (PMID 37393915)
- AKT activator SC79 inhibits the reaction [Emodin results in increased positive regulation of reactive oxygen species biosynthetic process], in Kidney, Epithelial Cells, Cell Line (PMID 37393915)
- Emodin results in increased positive regulation of reactive oxygen species biosynthetic process, in Neuroglia, Cell Line, Tumor (PMID 19549930)
- Emodin results in increased positive regulation of reactive oxygen species biosynthetic process, in Kidney, Epithelial Cells, Cell Line (PMID 37393915)
- JAG1 protein inhibits the reaction [Emodin results in increased positive regulation of reactive oxygen species biosynthetic process], in Kidney, Epithelial Cells, Cell Line (PMID 37393915)
- Emodin inhibits the reaction [[TNF protein affects reactive oxygen species metabolic process] which results in increased abundance of Reactive Oxygen Species], in Brain, Neuroglia, Cell Line, Tumor (PMID 36184831)
- 2-tert-butylhydroquinone inhibits the reaction [Emodin results in decreased superoxide dismutase activity], in Kidney, Epithelial Cells, Cell Line (PMID 37393915)
- AKT activator SC79 inhibits the reaction [Emodin results in decreased superoxide dismutase activity], in Kidney, Epithelial Cells, Cell Line (PMID 37393915)
- Emodin results in decreased superoxide dismutase activity, in Kidney, Epithelial Cells, Cell Line (PMID 37393915)
- JAG1 protein inhibits the reaction [Emodin results in decreased superoxide dismutase activity], in Kidney, Epithelial Cells, Cell Line (PMID 37393915)
- Emodin results in increased xenobiotic detoxification by transmembrane export across the plasma membrane, in Neuroglia, Cell Line, Tumor (PMID 19549930)
- [Emodin results in increased xenobiotic detoxification by transmembrane export across the plasma membrane] which affects the export of calcein AM, in Neuroglia, Cell Line, Tumor (PMID 19549930)
- [Ketoconazole affects xenobiotic metabolic process] which results in decreased metabolism of Emodin, in Microsomes, Liver (PMID 34875353)
- [Sulfaphenazole affects xenobiotic metabolic process] which affects the metabolism of Emodin, in Microsomes, Liver (PMID 34875353)
